A biochemical reaction

## Equation
ATP + NAD+ <=> ADP + 3'-NADP+

## Compounds
- ATP (C00002, C10H16N5O13P3)
- NAD+ (C00003, C21H28N7O14P2)
- ADP (C00008, C10H15N5O10P2)
- 3'-NADP+ (C22493)

## Substrate-product pairs
- ATP / ADP (RC00002)

This reaction is ATP:NAD+ 3'-phosphotransferase.
KEGG reaction R12980

## Enzymes
- NAD+ 3'-kinase (EC 2.7.1.236)

## Cross-references
- RHEA: 70194
